MNXR191232: Diphosphoglyceromutase

Reaction: (2R)-3-phospho-glyceroyl phosphate (MNXM1364464) = H(+) (MNXM1) + (2R)-2,3-bisphosphoglycerate (MNXM892)
Mass and charge balanced.
EC numbers: 5.4.2.1 (Transferred entry: 5.4.2.11 and 5.4.2.12); 5.4.2.4 (bisphosphoglycerate mutase)

The same reaction in each source database:
- BiGG DPGM (Diphosphoglyceromutase): H+ + 2 3 Disphospho D glycerate C3H3O10P2 = 3-Phospho-D-glyceroyl phosphate
- KEGG R01662 (3-phospho-D-glycerate 1,2-phosphomutase): 3-Phospho-D-glyceroyl phosphate <=> 2,3-Bisphospho-D-glycerate
- MetaCyc BISPHOSPHOGLYCERATE-MUTASE-RXN: 3-phospho-D-glyceroyl phosphate => H+ + 2,3-diphospho-D-glycerate
- Rhea 17765: (2R)-3-phospho-glyceroyl phosphate = (2R)-2,3-bisphosphoglycerate + H(+)
- ModelSEED rxn01216 (3-phospho-D-glycerate 1,2-phosphomutase; 2,3-bisphosphoglycerate mutase; 2,3-diphosphoglycerate mutase; 2,3-diphosphoglycerate synthase; 2,3-diphosphoglyceromutase; 3-Phospho-D-glyceroyl phosphate 2,3-phosphomutase; BPGM; Diphosphoglyceromutase; Phosphoglycerate mutase 1; R01662; biphosphoglycerate synthase; bisphosphoglycerate mutase; bisphosphoglycerate synthase; bisphosphoglyceromutase; diphosphoglycerate mutase; diphosphoglyceric mutase; glycerate phosphomutase; phosphoglyceromutase): 1,3-Bisphospho-D-glycerate = H+ + DPG
- VMH DPGM: 3-Phospho-D-glyceroyl phosphate => h + 2,3-bisphosphonato-D-glycerate(5-)
